Pathway: CDP-diacylglycerol biosynthesis
Organism: Shewanella woodyi (strain ATCC 51908 / MS32)

Class: Phospholipid metabolism

Sub-pathway: CDP-diacylglycerol from sn-glycerol 3-phosphate
Step 1 of 3: Glycerol-3-phosphate acyltransferase, gene plsB (Swoo_0181), UniProt B1KM69, EC 2.3.1.15
  sn-glycerol 3-phosphate + an acyl-CoA = a 1-acyl-sn-glycero-3-phosphate + CoA [RHEA:15325]
  Location: Cell inner membrane; Peripheral membrane protein; Cytoplasmic side
  Evidence for the pathway: by sequence model
